(2E,21Z,24Z,27Z,30Z)-hexatriacontapentaenoyl-CoA + NADPH + H(+) = (21Z,24Z,27Z,30Z)-hexatriacontatetraenoyl-CoA + NADP(+)
Rhea reaction RHEA:39415

Left side:
- (2E,21Z,24Z,27Z,30Z)-hexatriacontapentaenoyl-CoA [(2E,21Z,24Z,27Z,30Z)-hexatriacontapentaenoyl-CoA(4−)]: CHEBI:76438; formula C57H92N7O17P3S, charge -4; SMILES CCCCC/C=C\C/C=C\C/C=C\C/C=C\CCCCCCCCCCCCCCCCC/C=C/C(=O)SCCNC(=O)CCNC(=O)[C@H](O)C(C)(C)COP(=O)([O-])OP(=O)([O-])OC[C@H]1O[C@@H](n2cnc3c(N)ncnc32)[C@H](O)[C@@H]1OP(=O)([O-])[O-]
- NADPH [NADPH(4−)]: CHEBI:57783; formula C21H26N7O17P3, charge -4; SMILES NC(=O)C1=CN([C@@H]2O[C@H](COP(=O)([O-])OP(=O)([O-])OC[C@H]3O[C@@H](n4cnc5c(N)ncnc54)[C@H](OP(=O)([O-])[O-])[C@@H]3O)[C@@H](O)[C@H]2O)C=CC1
- H(+) [hydron]: CHEBI:15378; formula H, charge 1; SMILES [H+]
Right side:
- (21Z,24Z,27Z,30Z)-hexatriacontatetraenoyl-CoA [(21Z,24Z,27Z,30Z)-hexatriacontatetraenoyl-CoA(4−)]: CHEBI:74293; formula C57H94N7O17P3S, charge -4; SMILES CCCCC/C=C\C/C=C\C/C=C\C/C=C\CCCCCCCCCCCCCCCCCCCC(=O)SCCNC(=O)CCNC(=O)[C@H](O)C(C)(C)COP(=O)([O-])OP(=O)([O-])OC[C@H]1O[C@@H](n2cnc3c(N)ncnc32)[C@H](O)[C@@H]1OP(=O)([O-])[O-]
- NADP(+) [NADP(3−)]: CHEBI:58349; formula C21H25N7O17P3, charge -3; SMILES NC(=O)c1ccc[n+]([C@@H]2O[C@H](COP(=O)([O-])OP(=O)([O-])OC[C@H]3O[C@@H](n4cnc5c(N)ncnc54)[C@H](OP(=O)([O-])[O-])[C@@H]3O)[C@@H](O)[C@H]2O)c1
Reaction SMILES (left to right): CCCCC/C=C\C/C=C\C/C=C\C/C=C\CCCCCCCCCCCCCCCCC/C=C/C(=O)SCCNC(=O)CCNC(=O)[C@H](O)C(C)(C)COP(=O)([O-])OP(=O)([O-])OC[C@H]1O[C@@H](N2C=NC3=C2N=CN=C3N)[C@H](O)[C@@H]1OP(=O)([O-])[O-].NC(=O)C1=CN([C@@H]2O[C@H](COP(=O)([O-])OP(=O)([O-])OC[C@H]3O[C@@H](N4C=NC5=C4N=CN=C5N)[C@H](OP(=O)([O-])[O-])[C@@H]3O)[C@@H](O)[C@H]2O)C=CC1.[H+]>>CCCCC/C=C\C/C=C\C/C=C\C/C=C\CCCCCCCCCCCCCCCCCCCC(=O)SCCNC(=O)CCNC(=O)[C@H](O)C(C)(C)COP(=O)([O-])OP(=O)([O-])OC[C@H]1O[C@@H](N2C=NC3=C2N=CN=C3N)[C@H](O)[C@@H]1OP(=O)([O-])[O-].NC(=O)C1=CC=C[N+]([C@@H]2O[C@H](COP(=O)([O-])OP(=O)([O-])OC[C@H]3O[C@@H](N4C=NC5=C4N=CN=C5N)[C@H](OP(=O)([O-])[O-])[C@@H]3O)[C@@H](O)[C@H]2O)=C1
Status: approved, chemically balanced.
Gene Ontology function: GO:0019166 trans-2-enoyl-CoA reductase (NADPH) activity
Specific form of: a very-long-chain 2,3-saturated fatty acyl-CoA + NADP(+) = a very-long-chain (2E)-enoyl-CoA + NADPH + H(+) (RHEA:14473)

Literature: PMID:12482854
